MKNK1: innate immunity interactions
Curated in InnateDB. Organism: Homo sapiens.

EIF4E interacts with MKNK1 (physical association). coimmunoprecipitation, kidney cell line, PMID 9878069; affinity chromatography technology, PMID 9878069
EIF4G1 interacts with MKNK1 (physical association). coimmunoprecipitation, kidney cell line, PMID 9878069; anti tag coimmunoprecipitation, kidney cell line, PMID 9878069; affinity chromatography technology, PMID 9878069
EIF4G2 interacts with MKNK1 (physical association). coimmunoprecipitation, kidney cell line, PMID 9878069; affinity chromatography technology, PMID 9878069
MAPK14 interacts with MKNK1 (physical association). anti tag coimmunoprecipitation, PMID 11157753; affinity chromatography technology, PMID 11157753; affinity chromatography technology, PMID 23602568; affinity chromatography technology, PMID 23455922
MKNK1 interacts with Eif4e (physical association). anti tag coimmunoprecipitation, kidney cell line, PMID 9878069